Reconstruction of some hormone signaling pathways and MAPK signaling pathways in D
Synergistic Regulation at Physiological, Transcriptional, and Metabolic Levels in Dendrobium huoshanense Plants Under Combined Drought and High-Temperature Stress. Xingen Zhang, et al. Genes (Basel). 2025 Mar;16(3). PMC11942376, F5

Reconstruction of some hormone signaling pathways and MAPK signaling pathways in D. huoshanense through joint analysis of structural genes and metabolites under stress conditions. The coding genes indicated by gene symbols are described as follows: ABA, abscisic acid; PYL, pyrabactin resistance 1-like; PP2C, protein phosphatase 2C; SnRK2, serine/threonine protein kinase 2; ABF, ABA-responsive element binding factor; MAPKK17/18, mitogen-activated protein kinase kinase 17/18; MKK3, mitogen-activated protein kinase kinase 3; MPK1/2, mitogen-activated protein kinase 1/2; SA, salicylic acid; NPR1, non-expressor of pathogenesis-related genes 1; TGA, basic leucine zipper transcription factor; JA, jasmonic acid; JA-Ile, jasmonoyl-L-isoleucine; COI1, coronatine-insensitive protein 1; JAZ, jasmonate ZIM domain-containing protein; MPK6, mitogen-activated protein kinase 6; MYC2, myelocytomatosis protein 2; ET, ethylene; ETR, ethylene receptor; CTR1, constitutive triple response 1; SIMKK, mitogen-activated protein kinase 4/5; EIN2, ethylene-insensitive protein 2; MKK9, mitogen-activated protein kinase kinase 9; EIN3, ethylene-insensitive protein 3; and ERF1/2, ethylene-responsive transcription factor 1/2

Candidate Homo sapiens genes, from OCR of the figure and alias matching: SFRP4, MAP2K3, NPR1, CALCR, SLC31A1, CCDC174, ZNF346, TBX1, ZFP36L1, ETF1, TFAP2C, HT
